ArgR regulon
Thermoanaerobacter tengcongensis MB4, RegPrecise 3

Biological process: Arginine biosynthesis
Effector: Arginine
Regulator family: ArgR
Regulator locus tag: TTE1301
Regulog: ArgR - Thermoanaerobacterales
Regulator type: Transcription factor
Regulation mode: repressor (activator)
Size: 8 genes in 2 operons
Method: comparative genomics reconstruction; positions are relative to the first gene's start codon

Regulated operons:
Operon argC-argJ-argB-argD-argG-argH
  Site: TTGCATAAATATAAAT at -52 (score 5.2)
  argC (TTE2498): N-acetyl-gamma-glutamyl-phosphate reductase (EC 1.2.1.38)
  argJ (TTE2497): Glutamate N-acetyltransferase (EC 2.3.1.35) / N-acetylglutamate synthase (EC 2.3.1.1)
  argB (TTE2496): Acetylglutamate kinase (EC 2.7.2.8)
  argD (TTE2495): Acetylornithine aminotransferase (EC 2.6.1.11)
  argG (TTE2494): Argininosuccinate synthase (EC 6.3.4.5)
  argH (TTE2493): Argininosuccinate lyase (EC 4.3.2.1)
Operon carA-carB
  Site: ATGTATAATTATAAAA at -156 (score 5.6)
  carA (TTE0815): Carbamoyl-phosphate synthase small chain (EC 6.3.5.5)
  carB (TTE0816): Carbamoyl-phosphate synthase large chain (EC 6.3.5.5)
